Organism: Escherichia coli K-12 MG1655
Source: RegulonDB 14.5
Location: 4345680-4348744, reverse strand
Promoter sequences: the transcription start is the capital letter

Genes in order:
1. dcuB (b4123): anaerobic C4-dicarboxylate transporter DcuB
2. fumB (b4122): fumarase B

Transcription units:
- dcuB, fumB, from promoter dcuBp2, start -347 from dcuB, sequence caaaacgctaacaaaagttaattaactattatgtcacccgcattatgtgtatttttacccAcaaatgggtagatcagatta; activated by DcuR-P; ends at a mapped terminator. Strong evidence, PMID 14996819, 9852003, 19661178, 22101843.
- fumB, from promoter fumBp (sigma70), start -22 from fumB, sequence tataaatgcactttgcgtgccgcccgtgactacgcggcacgccattttcgaataacaaatAcagagttacaggctggaagc; activated by [2Fe-2S] cluster, ArcA-phosphorylated, FNR; repressed by Fis; ends at a mapped terminator. Strong evidence, PMID 2656658, 3282546, 7592392, 8000525, 9852003, 22752906.
- dcuB, fumB, from promoter dcuBp1 (sigma70), start -20 from dcuB, sequence gaaaacagttcatacaaaacagaacgtgactgtgatctattcagcaaaaatttaaataggAttatcgcgagggttcacaca; activated by CRP-cyclic-AMP, FNR; repressed by NarL-phosphorylated; ends at a mapped terminator. Strong evidence, PMID 9852003.

Operon: dcuB-fumB
